Relations of Homo sapiens CRCP in Comparative Toxicogenomics Database, through Pathway Commons

CRCP is affected by 17beta-estradiol [PMID 22574217]; 4,4'-sulfonyldiphenol [PMID 31601247]; Arsenic [PMID 25304211, 32525701]; N(alpha)-methyl-L-tryptophan [PMID 31054353]; Resveratrol [PMID 23557933]; aristolochic acid A [PMID 33212167]; bisphenol A [PMID 31601247]; cadmium dichloride [PMID 24527689]; cisplatin [PMID 27392435]; copper(II) sulfate [PMID 19549813]; crocidolite asbestos [PMID 29279043, 29523930]; cyclosporin A [PMID 25562108]; doxorubicin [PMID 29803840]; fulvestrant [PMID 31601247]; geldanamycin [PMID 26705709]; methotrexate [PMID 24449571]; paracetamol [PMID 26690555]; thimerosal [PMID 27188386]; vorinostat [PMID 27188386].